SBML model, repository biomodels-net/path2models: Chagas disease (American trypanosomiasis)

Organism: Homo sapiens
Annotated as: KEGG hsa05142

Model of “Chagas disease (American trypanosomiasis)” in “Homo sapiens (human)”
Trypanosoma cruzi is an intracellular protozoan parasite that causes Chagas disease. The parasite life cycle involves hematophagous reduviid bugs as vectors. Once parasites enter the host body, they invade diverse host cells including cardiomyocytes. Establishment of infection depends on various parasite molecules such as cruzipain, oligopeptidase B, and trans-sialidase that activate Ca2+ signaling. Internalized parasites escape from the parasitophorous vacuole using secreted pore-forming TcTOX molecule and replicate in the cytosol. Multiplied parasites eventually lyse infected host cells and are released in the circulation. During these events, the parasites manipulate host innate immunity and elicit cardiomyocyte hypertrophy. T lymphocyte responses are also disturbed.
Original Entry
KGML comment: “Creation date: Mar 8, 2011 10:34:13 +0900 (GMT+09:00)”
KGML version was: 0.71

Compartments: Chagas disease (American trypanosomiasis) (size 1)

Species
- TLR2: symbol qual_TLR2; KEGG hsa:7097; GeneID 7097; OMIM:603028; UniProt O60603 TLR2; UniProt B3KWR9; UniProt D1CS45 TLR2; hgnc HGNC:11848. Original Kegg Entry Description for “TLR2, CD282, TIL4”: toll-like receptor 2
- TLR4: symbol qual_TLR4; KEGG hsa:7099; GeneID 7099; OMIM:603030; Ensembl ENSG00000136869; UniProt O00206 TLR4; UniProt D1CS53 TLR4; hgnc HGNC:11850. Original Kegg Entry Description for “TLR4, ARMD10, CD284, TOLL, hToll”: toll-like receptor 4
- IFNG: symbol qual_IFNG; KEGG hsa:3458; GeneID 3458; OMIM:147570; Ensembl ENSG00000111537; UniProt P01579 IFNG; hgnc HGNC:5438. Original Kegg Entry Description for “IFNG, IFG, IFI”: interferon, gamma
- CALR: symbol qual_CALR; KEGG hsa:811; GeneID 811; OMIM:109091; Ensembl ENSG00000179218; UniProt P27797 CALR; hgnc HGNC:1455. Original Kegg Entry Description for “CALR, CRT, FLJ26680, RO, SSA, cC1qR”: calreticulin
- C3: symbol qual_C3; KEGG hsa:718; GeneID 718; OMIM:120700; Ensembl ENSG00000125730; UniProt P01024 C3; hgnc HGNC:1318. Original Kegg Entry Description for “C3, AHUS5, ARMD9, ASP, CPAMD1”: complement component 3
- C1Q: symbol qual_C1Q; KEGG hsa:712; KEGG hsa:713; KEGG hsa:714; GeneID 712; GeneID 713; GeneID 714; OMIM:120550; OMIM:120570. Original Kegg Entry Description for “C1QA”: complement component 1, q subcomponent, A chain Description for “C1QB”: complement component 1, q subcomponent, B chain Description for “C1QC, C1Q-C, C1QG, FLJ27103”: complement component 1, q subcomponent, C chain
- Complement and coagulation cascades: symbol qual_Complement_and_coagulation_cascades; KEGG hsa04610. Original Kegg Entry Complement and coagulation cascades - Homo sapiens (human)
- Toll-like receptor signaling pathway: symbol qual_Tolllike_receptor_signaling_pathway; KEGG hsa04620. Original Kegg Entry Toll-like receptor signaling pathway - Homo sapiens (human)
- TLR9: symbol qual_TLR9; KEGG hsa:54106; GeneID 54106; OMIM:605474; Ensembl ENSG00000239732; UniProt Q9NR96 TLR9; UniProt C3W5P5; UniProt D1CS56 TLR9; hgnc HGNC:15633. Original Kegg Entry Description for “TLR9, CD289”: toll-like receptor 9
- MYD88: symbol qual_MYD88; KEGG hsa:4615; GeneID 4615; OMIM:602170; Ensembl ENSG00000172936; UniProt Q99836 MYD88; UniProt B4DQ60 MYD88; UniProt B4DQ72 MYD88; hgnc HGNC:7562. Original Kegg Entry Description for “MYD88, MYD88D”: myeloid differentiation primary response gene (88)
- IRAK: symbol qual_IRAK; KEGG hsa:3654; KEGG hsa:51135; GeneID 3654; GeneID 51135; OMIM:300283; OMIM:606883; Ensembl ENSG00000184216; Ensembl ENSG00000198001. Original Kegg Entry Description for “IRAK1, IRAK, pelle”: interleukin-1 receptor-associated kinase 1 (EC:2.7.11.1) Description for “IRAK4, IPD1, IRAK-4, NY-REN-64, REN64”: interleukin-1 receptor-associated kinase 4 (EC:2.7.11.1)
- TRAF6: symbol qual_TRAF6; KEGG hsa:7189; GeneID 7189; OMIM:602355; Ensembl ENSG00000175104; UniProt Q9Y4K3 TRAF6; hgnc HGNC:12036. Original Kegg Entry Description for “TRAF6, MGC:3310, RNF85”: TNF receptor-associated factor 6
- MAP2K4: symbol qual_MAP2K4; KEGG hsa:6416; GeneID 6416; OMIM:601335; Ensembl ENSG00000065559; UniProt P45985 MAP2K4; hgnc HGNC:6844; EC 2.7.12.2. Original Kegg Entry Description for “MAP2K4, JNKK, JNKK1, MAPKK4, MEK4, MKK4, PRKMK4, SEK1, SERK1”: mitogen-activated protein kinase kinase 4 (EC:2.7.12.2)
- MAPK: symbol qual_MAPK; KEGG hsa:5599; KEGG hsa:5601; KEGG hsa:5602; GeneID 5599; GeneID 5601; GeneID 5602; OMIM:601158; OMIM:602896. Original Kegg Entry Description for “MAPK8, JNK, JNK1, JNK1A2, JNK21B1/2, PRKM8, SAPK1”: mitogen-activated protein kinase 8 Description for “MAPK9, JNK-55, JNK2, JNK2A, JNK2ALPHA, JNK2B, JNK2BETA, PRKM9, SAPK, p54a, p54aSAPK”: mitogen-activated protein kinase 9 (EC:2.7.11.24) Description for “MAPK10, FLJ12099, FLJ33785, JNK3, JNK3A, MGC50974, PRKM10, p493F12, p54bSAPK”: mitogen-activated protein kinase 10 (EC:2.7.11.24)
- MAPK1: symbol qual_MAPK1; KEGG hsa:1432; KEGG hsa:5600; KEGG hsa:5603; KEGG hsa:6300; GeneID 1432; GeneID 5600; GeneID 5603; GeneID 6300. Original Kegg Entry Description for “MAPK14, CSBP, CSBP1, CSBP2, CSPB1, EXIP, Mxi2, PRKM14, PRKM15, RK, SAPK2A, p38, p38ALPHA”: mitogen-activated protein kinase 14 (EC:2.7.11.24) Description for “MAPK11, P38B, P38BETA2, PRKM11, SAPK2, SAPK2B, p38-2, p38Beta”: mitogen-activated protein kinase 11 (EC:2.7.11.24) Description for “MAPK13, MGC99536, PRKM13, SAPK4, p38delta”: mitogen-activated protein kinase 13 (EC:2.7.11.24) Description for “MAPK12, ERK3, ERK6, P38GAMMA, PRKM12, SAPK-3, SAPK3”: mitogen-activated protein kinase 12
- MAPK: symbol qual_MAPK_1; KEGG hsa:5594; KEGG hsa:5595; GeneID 5594; GeneID 5595; OMIM:176948; OMIM:601795; Ensembl ENSG00000100030; Ensembl ENSG00000102882. Original Kegg Entry Description for “MAPK1, ERK, ERK2, ERT1, MAPK2, P42MAPK, PRKM1, PRKM2, p38, p40, p41, p41mapk”: mitogen-activated protein kinase 1 Description for “MAPK3, ERK-1, ERK1, ERT2, HS44KDAP, HUMKER1A, MGC20180, P44ERK1, P44MAPK, PRKM3, p44-ERK1, p44-MAPK”: mitogen-activated protein kinase 3
- FOS: symbol qual_FOS; KEGG hsa:2353; KEGG hsa:3725; GeneID 2353; GeneID 3725; OMIM:164810; OMIM:165160; Ensembl ENSG00000170345; Ensembl ENSG00000177606. Original Kegg Entry Description for “FOS, AP-1, C-FOS, p55”: FBJ murine osteosarcoma viral oncogene homolog Description for “JUN, AP-1, AP1, c-Jun”: jun proto-oncogene
- TNF: symbol qual_TNF; KEGG hsa:7124; GeneID 7124; OMIM:191160; Ensembl ENSG00000232810; UniProt P01375 TNF; UniProt C1K3N5; UniProt Q5STB3; hgnc HGNC:11892. Original Kegg Entry Description for “TNF, DIF, TNF-alpha, TNFA, TNFSF2”: tumor necrosis factor
- IL12: symbol qual_IL12; KEGG hsa:3592; KEGG hsa:3593; GeneID 3592; GeneID 3593; OMIM:161560; OMIM:161561; Ensembl ENSG00000168811; Ensembl ENSG00000113302. Original Kegg Entry Description for “IL12A, CLMF, IL-12A, NFSK, NKSF1, P35”: interleukin 12A (natural killer cell stimulatory factor 1, cytotoxic lymphocyte maturation factor 1, p35) Description for “IL12B, CLMF, CLMF2, IL-12B, NKSF, NKSF2”: interleukin 12B (natural killer cell stimulatory factor 2, cytotoxic lymphocyte maturation factor 2, p40)
- TICAM1: symbol qual_TICAM1; KEGG hsa:148022; GeneID 148022; OMIM:607601; Ensembl ENSG00000127666; UniProt Q8IUC6 TICAM1; hgnc HGNC:18348. Original Kegg Entry Description for “TICAM1, MGC35334, PRVTIRB, TICAM-1, TRIF”: toll-like receptor adaptor molecule 1
- IFNB1: symbol qual_IFNB1; KEGG hsa:3456; GeneID 3456; OMIM:147640; Ensembl ENSG00000171855; UniProt P01574 IFNB1; UniProt Q5VWC9 IFNB1; hgnc HGNC:5434. Original Kegg Entry Description for “IFNB1, IFB, IFF, IFNB, MGC96956”: interferon, beta 1, fibroblast
- NFKBIA: symbol qual_NFKBIA; KEGG hsa:4792; GeneID 4792; OMIM:164008; Ensembl ENSG00000100906; UniProt P25963 NFKBIA; hgnc HGNC:7797. Original Kegg Entry Description for “NFKBIA, IKBA, MAD-3, NFKBI”: nuclear factor of kappa light polypeptide gene enhancer in B-cells inhibitor, alpha
- RELA: symbol qual_RELA; KEGG hsa:4790; KEGG hsa:5970; GeneID 4790; GeneID 5970; OMIM:164011; OMIM:164014; Ensembl ENSG00000109320; Ensembl ENSG00000173039. Original Kegg Entry Description for “NFKB1, DKFZp686C01211, EBP-1, KBF1, MGC54151, NF-kappa-B, NF-kappaB, NFKB-p105, NFKB-p50, NFkappaB, p105, p50”: nuclear factor of kappa light polypeptide gene enhancer in B-cells 1 Description for “RELA, MGC131774, NFKB3, p65”: v-rel reticuloendotheliosis viral oncogene homolog A (avian)
- IKBKG: symbol qual_IKBKG; KEGG hsa:1147; KEGG hsa:3551; KEGG hsa:8517; GeneID 1147; GeneID 3551; GeneID 8517; OMIM:600664; OMIM:603258. Original Kegg Entry Description for “CHUK, IKBKA, IKK-alpha, IKK1, IKKA, NFKBIKA, TCF16”: conserved helix-loop-helix ubiquitous kinase Description for “IKBKB, FLJ33771, FLJ36218, FLJ38368, FLJ40509, IKK-beta, IKK2, IKKB, MGC131801, NFKBIKB”: inhibitor of kappa light polypeptide gene enhancer in B-cells, kinase beta (EC:2.7.11.10) Description for “IKBKG, AMCBX1, FIP-3, FIP3, Fip3p, IKK-gamma, IP, IP1, IP2, IPD2, NEMO”: inhibitor of kappa light polypeptide gene enhancer in B-cells, kinase gamma
- IL1B: symbol qual_IL1B; KEGG hsa:3553; GeneID 3553; OMIM:147720; Ensembl ENSG00000125538; UniProt P01584 IL1B; hgnc HGNC:5992. Original Kegg Entry Description for “IL1B, IL-1, IL1-BETA, IL1F2”: interleukin 1, beta
- IFNGR: symbol qual_IFNGR; KEGG hsa:3459; KEGG hsa:3460; GeneID 3459; GeneID 3460; OMIM:107470; OMIM:147569; Ensembl ENSG00000027697; Ensembl ENSG00000159128. Original Kegg Entry Description for “IFNGR1, CD119, FLJ45734, IFNGR”: interferon gamma receptor 1 Description for “IFNGR2, AF-1, IFGR2, IFNGT1”: interferon gamma receptor 2 (interferon gamma transducer 1)
- NOS2: symbol qual_NOS2; KEGG hsa:4843; GeneID 4843; OMIM:163730; Ensembl ENSG00000007171; UniProt P35228 NOS2; hgnc HGNC:7873; EC 1.14.13.39. Original Kegg Entry Description for “NOS2, HEP-NOS, INOS, NOS, NOS2A”: nitric oxide synthase 2, inducible
- L-Arg: symbol qual_LArg; KEGG C00062; CHEBI:16467. Original Kegg Entry L-Arg All given names: L-Arginine (S)-2-Amino-5-guanidinovaleric acid L-Arg Formula: C6H14N4O2
- NO: symbol qual_NO; KEGG C00533; CHEBI:16480. Original Kegg Entry Nitrogen monoxide All given names: Nitric oxide NO Nitrogen monoxide Formula: NO
- TNFRSF1A: symbol qual_TNFRSF1A; KEGG hsa:7132; GeneID 7132; OMIM:191190; Ensembl ENSG00000067182; UniProt P19438 TNFRSF1A; hgnc HGNC:11916. Original Kegg Entry Description for “TNFRSF1A, CD120a, FPF, MGC19588, TBP1, TNF-R, TNF-R-I, TNF-R55, TNFAR, TNFR1, TNFR55, TNFR60, p55, p55-R, p60”: tumor necrosis factor receptor superfamily, member 1A
- Arginine and proline metabolism: symbol qual_Arginine_and_proline_metabolism; KEGG hsa00330; GO:0006525; GO:0006560. Original Kegg Entry Arginine and proline metabolism - Homo sapiens (human)
- TGFBR1: symbol qual_TGFBR1; KEGG hsa:7046; GeneID 7046; OMIM:190181; Ensembl ENSG00000106799; UniProt P36897 TGFBR1; UniProt Q5T7S2; hgnc HGNC:11772; EC 2.7.11.30. Original Kegg Entry Description for “TGFBR1, AAT5, ACVRLK4, ALK-5, ALK5, LDS1A, LDS2A, MSSE, SKR4, TGFR-1”: transforming growth factor, beta receptor 1 (EC:2.7.11.30)
- TGFBR2: symbol qual_TGFBR2; KEGG hsa:7048; GeneID 7048; OMIM:190182; Ensembl ENSG00000163513; UniProt P37173 TGFBR2; UniProt D2JYI1; UniProt A3QNQ0; hgnc HGNC:11773. Original Kegg Entry Description for “TGFBR2, AAT3, FAA3, LDS1B, LDS2B, MFS2, RIIC, TAAD2, TGFR-2, TGFbeta-RII”: transforming growth factor, beta receptor II (70/80kDa)
- SMAD: symbol qual_SMAD; KEGG hsa:4087; KEGG hsa:4088; GeneID 4087; GeneID 4088; OMIM:601366; OMIM:603109; Ensembl ENSG00000175387; Ensembl ENSG00000166949. Original Kegg Entry Description for “SMAD2, JV18, JV18-1, MADH2, MADR2, MGC22139, MGC34440, hMAD-2, hSMAD2”: SMAD family member 2 Description for “SMAD3, DKFZp586N0721, DKFZp686J10186, HSPC193, HsT17436, JV15-2, LDS1C, MADH3, MGC60396”: SMAD family member 3
- SERPINE1: symbol qual_SERPINE1; KEGG hsa:5054; GeneID 5054; OMIM:173360; Ensembl ENSG00000106366; UniProt P05121 SERPINE1; UniProt B7Z4S0 SERPINE1; UniProt F8WD53 SERPINE1; hgnc HGNC:8583. Original Kegg Entry Description for “SERPINE1, PAI, PAI-1, PAI1, PLANH1”: serpin peptidase inhibitor, clade E (nexin, plasminogen activator inhibitor type 1), member 1
- TGF-beta signaling pathway: symbol qual_TGFbeta_signaling_pathway; KEGG hsa04350; GO:0007179. Original Kegg Entry TGF-beta signaling pathway - Homo sapiens (human)
- GNA: symbol qual_GNA; KEGG hsa:2770; KEGG hsa:2771; KEGG hsa:2773; KEGG hsa:2775; GeneID 2770; GeneID 2771; GeneID 2773; GeneID 2775. Original Kegg Entry Description for “GNAI1, Gi”: guanine nucleotide binding protein (G protein), alpha inhibiting activity polypeptide 1 Description for “GNAI2, GIP, GNAI2B, H_LUCA15.1, H_LUCA16.1”: guanine nucleotide binding protein (G protein), alpha inhibiting activity polypeptide 2 Description for “GNAI3, 87U6, FLJ26559”: guanine nucleotide binding protein (G protein), alpha inhibiting activity polypeptide 3 Description for “GNAO1, DKFZp686O0962, G-ALPHA-o, GNAO”: guanine nucleotide binding protein (G protein), alpha activating activity polypeptide O
- BDKRB2: symbol qual_BDKRB2; KEGG hsa:624; GeneID 624; OMIM:113503; Ensembl ENSG00000168398; UniProt P30411 BDKRB2; hgnc HGNC:1030. Original Kegg Entry Description for “BDKRB2, B2R, BK-2, BK2, BKR2, BRB2, DKFZp686O088”: bradykinin receptor B2
- GNA: symbol qual_GNA_1; KEGG hsa:2767; KEGG hsa:2769; KEGG hsa:2776; KEGG hsa:9630; GeneID 2767; GeneID 2769; GeneID 2776; GeneID 9630. Original Kegg Entry Description for “GNA11, GNA-11”: guanine nucleotide binding protein (G protein), alpha 11 (Gq class) Description for “GNA15, GNA16”: guanine nucleotide binding protein (G protein), alpha 15 (Gq class) Description for “GNAQ, G-ALPHA-q, GAQ”: guanine nucleotide binding protein (G protein), q polypeptide Description for “GNA14”: guanine nucleotide binding protein (G protein), alpha 14
- PLCB: symbol qual_PLCB; KEGG hsa:23236; KEGG hsa:5330; KEGG hsa:5331; KEGG hsa:5332; GeneID 23236; GeneID 5330; GeneID 5331; GeneID 5332. Original Kegg Entry Description for “PLCB1, EIEE12, FLJ45792, PI-PLC, PLC-154, PLC-I, PLC154, PLCB1A, PLCB1B”: phospholipase C, beta 1 (phosphoinositide-specific) (EC:3.1.4.11) Description for “PLCB2, FLJ38135”: phospholipase C, beta 2 (EC:3.1.4.11) Description for “PLCB3, FLJ37084”: phospholipase C, beta 3 (phosphatidylinositol-specific) (EC:3.1.4.11) Description for “PLCB4, FLJ16169, PI-PLC”: phospholipase C, beta 4 (EC:3.1.4.11)
- Ins(1,4,5)P3: symbol qual_Ins145P3; KEGG C01245; CHEBI:16595. Original Kegg Entry Ins(1,4,5)P3 All given names: D-myo-Inositol 1,4,5-trisphosphate 1D-myo-Inositol 1,4,5-trisphosphate Inositol 1,4,5-trisphosphate Ins(1,4,5)P3 Formula: C6H15O15P3
- Ca2+: symbol qual_Ca2; KEGG C00076; CHEBI:29108. Original Kegg Entry Calcium ion All given names: Calcium cation Ca2+ Calcium(2+) Calcium ion Formula: Ca
- Calcium signaling pathway: symbol qual_Calcium_signaling_pathway; KEGG hsa04020; GO:0019722. Original Kegg Entry Calcium signaling pathway - Homo sapiens (human)
- GNA: symbol qual_GNA_2; KEGG hsa:2774; KEGG hsa:2778; GeneID 2774; GeneID 2778; OMIM:139312; OMIM:139320; Ensembl ENSG00000141404; Ensembl ENSG00000087460. Original Kegg Entry Description for “GNAL”: guanine nucleotide binding protein (G protein), alpha activating activity polypeptide, olfactory type Description for “GNAS, AHO, C20orf45, GNAS1, GPSA, GSA, GSP, MGC33735, NESP, PHP1A, PHP1B, PHP1C, POH”: GNAS complex locus
- ADCY1: symbol qual_ADCY1; KEGG hsa:107; GeneID 107; OMIM:103072; Ensembl ENSG00000164742; UniProt Q08828 ADCY1; UniProt Q59FG4; UniProt Q8NFM5; hgnc HGNC:232. Original Kegg Entry Description for “ADCY1, AC1”: adenylate cyclase 1 (brain) (EC:4.6.1.1)
- cAMP: symbol qual_cAMP; KEGG C00575; CHEBI:17489. Original Kegg Entry cAMP All given names: 3',5'-Cyclic AMP Cyclic adenylic acid Cyclic AMP Adenosine 3',5'-phosphate Adenosine 3',5'-cyclic phosphate cAMP Formula: C10H12N5O6P
- PIK3: symbol qual_PIK3; KEGG hsa:23533; KEGG hsa:5290; KEGG hsa:5291; KEGG hsa:5293; KEGG hsa:5294; KEGG hsa:5295; KEGG hsa:5296; KEGG hsa:8503. Original Kegg Entry Description for “PIK3R5, F730038I15Rik, FLJ26116, FOAP-2, P101-PI3K, p101”: phosphoinositide-3-kinase, regulatory subunit 5 Description for “PIK3CA, MGC142161, MGC142163, PI3K, p110-alpha”: phosphoinositide-3-kinase, catalytic, alpha polypeptide Description for “PIK3CB, DKFZp779K1237, MGC133043, P110BETA, PI3K, PI3KBETA, PIK3C1”: phosphoinositide-3-kinase, catalytic, beta polypeptide (EC:2.7.1.153) Description for “PIK3CD, P110DELTA, PI3K, p110D”: phosphoinositide-3-kinase, catalytic, delta polypeptide (EC:2.7.1.153) Description for “PIK3CG, PI3CG, PI3K, PI3Kgamma, PIK3”: p
- AKT: symbol qual_AKT; KEGG hsa:10000; KEGG hsa:207; KEGG hsa:208; GeneID 10000; GeneID 207; GeneID 208; OMIM:611223; OMIM:164730. Original Kegg Entry Description for “AKT3, DKFZp434N0250, PKB-GAMMA, PKBG, PRKBG, RAC-PK-gamma, RAC-gamma, STK-2”: v-akt murine thymoma viral oncogene homolog 3 (protein kinase B, gamma) (EC:2.7.11.1) Description for “AKT1, AKT, MGC99656, PKB, PKB-ALPHA, PRKBA, RAC, RAC-ALPHA”: v-akt murine thymoma viral oncogene homolog 1 Description for “AKT2, PKBB, PKBBETA, PRKBB, RAC-BETA”: v-akt murine thymoma viral oncogene homolog 2
- Phosphatidylinositol-3,4,5-trisphosphate: symbol qual_Phosphatidylinositol345trisphosphate; KEGG C05981; CHEBI:16618. Original Kegg Entry 1,2-Diacyl-sn-glycero-3-phospho-(1'-myo-inositol-3',4',5'-bisphosphate) All given names: Phosphatidylinositol-3,4,5-trisphosphate 1-Phosphatidyl-1D-myo-inositol 3,4,5-trisphosphate 1,2-Diacyl-sn-glycero-3-phospho-(1'-myo-inositol-3',4',5'-bisphosphate) Formula: C11H20O22P4R2
- Phosphatidylinositol signaling system: symbol qual_Phosphatidylinositol_signaling_system; KEGG hsa04070. Original Kegg Entry Phosphatidylinositol signaling system - Homo sapiens (human)
- IL10: symbol qual_IL10; KEGG hsa:3586; GeneID 3586; OMIM:124092; Ensembl ENSG00000136634; UniProt P22301 IL10; UniProt Q6FGW4; hgnc HGNC:5962. Original Kegg Entry Description for “IL10, CSIF, IL-10, IL10A, MGC126450, MGC126451, TGIF”: interleukin 10
- TGFB: symbol qual_TGFB; KEGG hsa:7040; KEGG hsa:7042; KEGG hsa:7043; GeneID 7040; GeneID 7042; GeneID 7043; OMIM:190180; OMIM:190220. Original Kegg Entry Description for “TGFB1, CED, DPD1, LAP, TGFB, TGFbeta”: transforming growth factor, beta 1 Description for “TGFB2, MGC116892, TGF-beta2”: transforming growth factor, beta 2 Description for “TGFB3, ARVD, FLJ16571, TGF-beta3”: transforming growth factor, beta 3
- PPP2: symbol qual_PPP2; KEGG hsa:5515; KEGG hsa:5516; KEGG hsa:5518; KEGG hsa:5519; KEGG hsa:5520; KEGG hsa:5521; KEGG hsa:5522; KEGG hsa:55844. Original Kegg Entry Description for “PPP2CA, PP2Ac, PP2CA, PP2Calpha, RP-C”: protein phosphatase 2, catalytic subunit, alpha isozyme (EC:3.1.3.16) Description for “PPP2CB, PP2Abeta, PP2CB”: protein phosphatase 2, catalytic subunit, beta isozyme (EC:3.1.3.16) Description for “PPP2R1A, MGC786, PP2A-Aalpha, PP2AAALPHA, PR65A”: protein phosphatase 2, regulatory subunit A, alpha (EC:3.1.3.16) Description for “PPP2R1B, MGC26454, PP2A-Abeta, PR65B”: protein phosphatase 2, regulatory subunit A, beta (EC:3.1.3.16) Description for “PPP2R2A, B55A, B55ALPHA, DKFZp686N05117, FLJ26613, FLJ41727, MGC52248, P
- FASLG: symbol qual_FASLG; KEGG hsa:356; GeneID 356; OMIM:134638; Ensembl ENSG00000117560; UniProt P48023 FASLG; UniProt Q53ZZ1; hgnc HGNC:11936. Original Kegg Entry Description for “FASLG, APT1LG1, CD178, CD95-L, CD95L, FASL, TNFSF6”: Fas ligand (TNF superfamily, member 6)
- FAS: symbol qual_FAS; KEGG hsa:355; GeneID 355; OMIM:134637; Ensembl ENSG00000026103; UniProt P25445 FAS; UniProt Q5T9P3 FAS; hgnc HGNC:11920. Original Kegg Entry Description for “FAS, ALPS1A, APO-1, APT1, CD95, FAS1, FASTM, TNFRSF6”: Fas (TNF receptor superfamily, member 6)
- FADD: symbol qual_FADD; KEGG hsa:8772; GeneID 8772; OMIM:602457; Ensembl ENSG00000168040; UniProt Q13158 FADD; hgnc HGNC:3573. Original Kegg Entry Description for “FADD, MGC8528, MORT1”: Fas (TNFRSF6)-associated via death domain
- CASP8: symbol qual_CASP8; KEGG hsa:841; GeneID 841; OMIM:601763; Ensembl ENSG00000064012; UniProt Q14790 CASP8; hgnc HGNC:1509; EC 3.4.22.61. Original Kegg Entry Description for “CASP8, ALPS2B, CAP4, Casp-8, FLICE, FLJ17672, MACH, MCH5, MGC78473”: caspase 8, apoptosis-related cysteine peptidase
- CFLAR: symbol qual_CFLAR; KEGG hsa:8837; GeneID 8837; OMIM:603599; Ensembl ENSG00000003402; UniProt O15519 CFLAR; UniProt B4DJE0 CFLAR; UniProt B4E361; hgnc HGNC:1876. Original Kegg Entry Description for “CFLAR, CASH, CASP8AP1, CLARP, Casper, FLAME, FLAME-1, FLAME1, FLIP, I-FLICE, MRIT, c-FLIP, c-FLIPL, c-FLIPR, c-FLIPS”: CASP8 and FADD-like apoptosis regulator
- Apoptosis: symbol qual_Apoptosis; KEGG hsa04210; GO:0006915. Original Kegg Entry Apoptosis - Homo sapiens (human)
- CCL2: symbol qual_CCL2; KEGG hsa:6347; GeneID 6347; OMIM:158105; Ensembl ENSG00000108691; UniProt P13500 CCL2; hgnc HGNC:10618. Original Kegg Entry Description for “CCL2, GDCF-2, HC11, HSMCR30, MCAF, MCP-1, MCP1, MGC9434, SCYA2, SMC-CF”: chemokine (C-C motif) ligand 2
- IL8: symbol qual_IL8; KEGG hsa:3576; GeneID 3576; OMIM:146930; Ensembl ENSG00000169429; UniProt P10145 CXCL8; hgnc HGNC:6025. Original Kegg Entry Description for “IL8, CXCL8, GCP-1, GCP1, LECT, LUCT, LYNAP, MDNCF, MONAP, NAF, NAP-1, NAP1”: interleukin 8
- IL6: symbol qual_IL6; KEGG hsa:3569; GeneID 3569; OMIM:147620; Ensembl ENSG00000136244; UniProt P05231 IL6; UniProt B4DVM1; UniProt Q75MH2; hgnc HGNC:6018. Original Kegg Entry Description for “IL6, BSF2, HGF, HSF, IFNB2, IL-6”: interleukin 6 (interferon, beta 2)
- CCL3: symbol qual_CCL3; KEGG hsa:414062; KEGG hsa:6348; KEGG hsa:6349; GeneID 414062; GeneID 6348; GeneID 6349; OMIM:609468; OMIM:182283. Original Kegg Entry Description for “CCL3L3, 464.2, D17S1718, LD78, LD78BETA, MGC12815, SCYA3L, SCYA3L1”: chemokine (C-C motif) ligand 3-like 3 Description for “CCL3, G0S19-1, LD78ALPHA, MIP-1-alpha, MIP1A, SCYA3”: chemokine (C-C motif) ligand 3 Description for “CCL3L1, 464.2, D17S1718, G0S19-2, LD78, LD78BETA, MGC104178, MGC12815, MGC182017, MIP1AP, SCYA3L, SCYA3L1”: chemokine (C-C motif) ligand 3-like 1
- path:map4670: symbol qual_pathmap4670; KEGG map4670. Original Kegg Entry
- CD3G: symbol qual_CD3G; KEGG hsa:915; KEGG hsa:916; KEGG hsa:917; KEGG hsa:919; GeneID 915; GeneID 916; GeneID 917; GeneID 919. Original Kegg Entry Description for “CD3D, CD3-DELTA, T3D”: CD3d molecule, delta (CD3-TCR complex) Description for “CD3E, FLJ18683, T3E, TCRE”: CD3e molecule, epsilon (CD3-TCR complex) Description for “CD3G, CD3-GAMMA, FLJ17620, FLJ17664, FLJ79544, FLJ94613, MGC138597, T3G”: CD3g molecule, gamma (CD3-TCR complex) Description for “CD247, CD3-ZETA, CD3H, CD3Q, CD3Z, T3Z, TCRZ”: CD247 molecule
- ACE: symbol qual_ACE; KEGG hsa:1636; GeneID 1636; OMIM:106180; Ensembl ENSG00000159640; UniProt P12821 ACE; UniProt B4DKH4; UniProt B4DXI3 ACE; hgnc HGNC:2707. Original Kegg Entry Description for “ACE, ACE1, CD143, DCP, DCP1, MGC26566, MVCD3”: angiotensin I converting enzyme (peptidyl-dipeptidase A) 1
- CCL5: symbol qual_CCL5; KEGG hsa:6352; GeneID 6352; OMIM:187011; Ensembl ENSG00000161570; UniProt P13501 CCL5; UniProt D0EI67; hgnc HGNC:10632. Original Kegg Entry Description for “CCL5, D17S136E, MGC17164, RANTES, SCYA5, SISd, TCP228”: chemokine (C-C motif) ligand 5
- IL2: symbol qual_IL2; KEGG hsa:3558; GeneID 3558; OMIM:147680; Ensembl ENSG00000109471; UniProt P60568 IL2; UniProt Q0GK43; hgnc HGNC:6001. Original Kegg Entry Description for “IL2, IL-2, TCGF, lymphokine”: interleukin 2
- TLR6: symbol qual_TLR6; KEGG hsa:10333; GeneID 10333; OMIM:605403; Ensembl ENSG00000174130; UniProt Q9Y2C9 TLR6; UniProt B2R933; hgnc HGNC:16711. Original Kegg Entry Description for “TLR6, CD286”: toll-like receptor 6
- Bradykinin: symbol qual_Bradykinin; KEGG C00306. Original Kegg Entry Bradykinin Formula: C50H73N15O11
- undefined: symbol qual_undefined; KEGG hsa:7097; KEGG hsa:10333. Original Kegg Entry This species is a group, consisting of 2 components: TLR2 TLR6

Logical rules
- TICAM1: 
   inputs: TLR4 (activates)
- MYD88: 
   inputs: undefined (activates)
- MYD88: 
   inputs: TLR9 (activates)
- IRAK: 
   inputs: MYD88 (activates)
- TRAF6: 
   inputs: IRAK (activates)
- MAP2K4: 
   inputs: TRAF6 (activates)
- IKBKG: 
   inputs: TRAF6 (activates)
- MAPK (qual_MAPK_1): 
   inputs: TRAF6 (activates)
- MAPK1: 
   inputs: TRAF6 (activates)
- MAPK (qual_MAPK): 
   inputs: MAP2K4 (activates)
- NFKBIA: 
   inputs: IKBKG (activates)
- RELA: 
   inputs: NFKBIA (regulates)
- FOS: 
   inputs: MAPK (qual_MAPK) (activates)
- FOS: 
   inputs: MAPK (qual_MAPK_1) (activates)
- FOS: 
   inputs: MAPK1 (activates)
- PPP2: 
   inputs: MAPK1 (activates)
- PPP2: 
   inputs: RELA (activates)
- IRAK: 
   inputs: PPP2 (inhibits)
- NOS2: 
   inputs: MYD88 (activates)
- IFNGR: 
   inputs: IFNG (activates)
- TNFRSF1A: 
   inputs: TNF (activates)
- NOS2: 
   inputs: IFNGR (activates)
- NOS2: 
   inputs: TNFRSF1A (activates)
- C1Q: 
   inputs: CALR (inhibits)
- NOS2: 
   inputs: IL10 (inhibits)
- NOS2: 
   inputs: TGFB (inhibits)
- GNA (qual_GNA_1): 
   inputs: BDKRB2 (activates)
- Bradykinin: 
   inputs: ACE (inhibits)
- PLCB: 
   inputs: GNA (qual_GNA_1) (activates)
- PLCB: 
   inputs: GNA (qual_GNA) (activates)
- ADCY1: 
   inputs: GNA (qual_GNA_2) (activates)
- AKT: 
   inputs: PIK3 (activates)
- SMAD: 
   inputs: undefined (activates)
- FAS: 
   inputs: FASLG (activates)
- TNFRSF1A: 
   inputs: TNF (activates)
- FADD: 
   inputs: FAS (activates)
- FADD: 
   inputs: TNFRSF1A (activates)
- CASP8: 
   inputs: FADD (activates)
- CFLAR: 
   inputs: FADD (regulates)
- CASP8: 
   inputs: CFLAR (inhibits)
- IFNGR: 
   inputs: IFNG (activates)
- CASP8: 
   inputs: CD3G (activates)
- RELA: 
   inputs: NFKBIA (regulates)
- FAS: 
   inputs: FASLG (activates)
- CASP8: 
   inputs: FAS (activates)
- NFKBIA: 
   inputs: CASP8 (activates)